CNR1 (cannabinoid receptor 1)
Homo sapiens, PhosphoSitePlus regulatory sites

Protein type: GPCR, family 1; Membrane protein, integral; Membrane protein, multi-pass; Receptor, GPCR
UniProt: P21554

Modified sites with a known effect (8):
- S425 phosphorylation: TAQPLDNsMGDSDCL | function: molecular association, regulation; protein conformation | protein binding: GRK3 (disrupted); ARRB2 (induced) | PMID 17910957; 34970999
- S429 phosphorylation: LDNSMGDsDCLHKHA | function: molecular association, regulation; protein conformation | protein binding: GRK3 (disrupted); ARRB2 (induced) | PMID 17910957; 34970999
- T460 phosphorylation: TVKIAKVtMSVSTDT | function: molecular association, regulation | protein binding: GRK3 (induced); ARRB2 (induced) | PMID 34970999
- S462 phosphorylation: KIAKVTMsVSTDTSA | function: molecular association, regulation | protein binding: GRK3 (induced); ARRB2 (induced) | PMID 34970999
- S464 phosphorylation: AKVTMSVsTDTSAEA | function: molecular association, regulation | protein binding: GRK3 (induced); ARRB2 (induced) | PMID 34970999
- T465 phosphorylation: KVTMSVStDTSAEAL | function: molecular association, regulation | protein binding: GRK3 (induced); ARRB2 (induced) | PMID 34970999
- T467 phosphorylation: TMSVSTDtSAEAL__ | function: molecular association, regulation | protein binding: CRIP1 (disrupted); GRK3 (induced); ARRB2 (induced); ARRB2 (disrupted) | PMID 27895162; 34970999
- S468 phosphorylation: MSVSTDTsAEAL___ | function: molecular association, regulation | protein binding: GRK3 (induced); ARRB2 (induced) | PMID 34970999
